One subsystem of papla-GEM, a genome-scale metabolic model of Papiliotrema laurentii: 16 reactions and 15 genes.

1. homocitrate synthase, EC 2.3.3.14
   2-oxoglutarate + acetyl-CoA + H2O → CoA + H+ + homocitrate  (nucleus)
   Genes: PAPLA_02473
   Rhea 12929; KEGG R00271; MetaNetX MNXR106445;MNXR141692

2. homocitrate synthase, EC 2.3.3.14
   2-oxoglutarate + acetyl-CoA + H2O → CoA + H+ + homocitrate  (mitochondrion)
   Genes: PAPLA_02473
   Rhea 12929; KEGG R00271; MetaNetX MNXR106445;MNXR141692

3. 2-methylcitrate dehydratase, EC 4.2.1.36
   homocitrate ⇌ but-1-ene-1,2,4-tricarboxylic acid + H2O  (mitochondrion)
   Genes: PAPLA_02182
   Rhea 26101;26105; KEGG R03444; MetaNetX MNXR108174;MNXR141287

4. homoacontinate hydratase, EC 4.2.1.36
   but-1-ene-1,2,4-tricarboxylic acid + H2O ⇌ homoisocitrate  (mitochondrion)
   Genes: PAPLA_02182 or PAPLA_03150 or PAPLA_05623
   Rhea 15485; KEGG R04371; MetaNetX MNXR100552;MNXR138505

5. homoisocitrate dehydrogenase, EC 1.1.1.87
   homoisocitrate + NAD → 2-oxoadipic acid + CO2 + H+ + NADH  (mitochondrion)
   Genes: PAPLA_01506 or PAPLA_03179
   Rhea 11900; KEGG R01934; MetaNetX MNXR107239;MNXR139078

6. aspartate kinase, EC 2.7.2.4
   ATP + L-aspartate → 4-phospho-L-aspartate + ADP  (cytoplasm)

7. aspartate-semialdehyde dehydrogenase, EC 1.2.1.11
   4-phospho-L-aspartate + H+ + NADPH → L-aspartate 4-semialdehyde + NADP(+) + phosphate  (cytoplasm)
   Genes: PAPLA_04388
   Rhea 24284; KEGG R02291; MetaNetX MNXR96039

8. homoserine dehydrogenase (NADH), EC 1.1.1.3
   H+ + L-aspartate 4-semialdehyde + NADH → L-homoserine + NAD  (cytoplasm)
   Genes: PAPLA_01282
   Rhea 15757; KEGG R01773; MetaNetX MNXR100735

9. homoserine dehydrogenase (NADP), EC 1.1.1.3
   H+ + L-aspartate 4-semialdehyde + NADPH → L-homoserine + NADP(+)  (cytoplasm)
   Genes: PAPLA_01282
   Rhea 15761; KEGG R01775; MetaNetX MNXR100734

10. 2-aminoadipate transaminase, EC 2.6.1.39, 2.6.1.57, 2.6.1.7
   2-oxoadipic acid + L-glutamate ⇌ 2-oxoglutarate + L-2-aminoadipate  (cytoplasm)
   Genes: PAPLA_04670
   Rhea 12601; KEGG R01939; MetaNetX MNXR95160

11. phenylalanine transaminase, EC 2.6.1.39, 2.6.1.57
   2-oxoglutarate + L-phenylalanine ⇌ keto-phenylpyruvate + L-glutamate  (cytoplasm)
   Genes: PAPLA_03757
   Rhea 25152; MetaNetX MNXR126234

12. saccharopine dehydrogenase (NADP, L-glutamate forming), EC 1.5.1.10
   H+ + L-allysine + L-glutamate + NADPH → H2O + L-saccharopine + NADP(+)  (cytoplasm)
   Genes: PAPLA_00423 or PAPLA_04405
   Rhea 10020; KEGG R02315; MetaNetX MNXR104236

13. saccharopine dehydrogenase (NAD, L-lysine forming), EC 1.5.1.7
   H2O + L-saccharopine + NAD → 2-oxoglutarate + H+ + L-lysine + NADH  (cytoplasm)
   Genes: PAPLA_02935
   Rhea 12440; KEGG R00715; MetaNetX MNXR104237

14. tryptophan transaminase, EC 2.6.1.39, 2.6.1.57
   2-oxoglutarate + L-tryptophan → indole-3-pyruvate + L-glutamate  (cytoplasm)
   Genes: PAPLA_03757
   Rhea 14093; KEGG R00684; MetaNetX MNXR104947

15. tyrosine transaminase, EC 2.6.1.39, 2.6.1.57
   3-(4-hydroxyphenyl)pyruvate + L-glutamate ⇌ 2-oxoglutarate + L-tyrosine  (cytoplasm)
   Genes: PAPLA_03757
   Rhea 15093; KEGG R00734; MetaNetX MNXR105000

16. L-aminoadipate-semialdehyde dehydrogenase (NADPH), EC 1.2.1.31, 1.2.1.95, 2.7.8.7
   ATP + H+ + L-2-aminoadipate + NADPH → AMP + diphosphate + L-allysine + NADP(+)  (cytoplasm)
   Genes: PAPLA_01987 and PAPLA_05007

Subsystem: Lysine biosynthesis